MNXR189992: alpha-N-acetylneuraminate alpha-2,8-sialyltransferase

Reaction: CMP + a ganglioside GD1b (d18:1(4E)) = CMP-N-acetyl-beta-neuraminate + D-Galactosyl-N-acetyl-D-galactosaminyl-(N-acetylneuraminyl)-D-galactosyl-D-glucosylceramide
Not balanced or not checked.
EC numbers: 2.4.3.8 (alpha-N-acetylneuraminate alpha-2,8-sialyltransferase)

The same reaction in each source database:
- KEGG R04649: CMP-N-acetylneuraminate + D-Galactosyl-N-acetyl-D-galactosaminyl-(N-acetylneuraminyl)-D-galactosyl-D-glucosylceramide <=> CMP + GD1b
